A drug

Properties:
- Formula: C23H24O4
- Exact mass: 364.1675
- Mol weight: 364.43

Efficacy:
- Ovulation inducing agent, Gonadotropin stimulant

Targets:
- LHCGR
- FSHR

Pathways of the targets:
- Neuroactive ligand-receptor interaction (hsa04080)
- Ovarian steroidogenesis (hsa04913)
- Prolactin signaling pathway (hsa04917)

Interactions:
- Drug interaction

Class:
- Hormonal agent
- DG01619  Estrogen receptor antagonist/modulator

This drug is Cyclofenil (JAN/INN).
KEGG drug D01281
Also called: Sexovid (TN)

Classification:
- Anatomical Therapeutic Chemical (ATC) classification > G GENITO URINARY SYSTEM AND SEX HORMONES > G03 SEX HORMONES AND MODULATORS OF THE GENITAL SYSTEM > G03G GONADOTROPINS AND OTHER OVULATION STIMULANTS > G03GB Ovulation stimulants, synthetic > G03GB01 Cyclofenil
- Therapeutic category of drugs in Japan > 2  Agents affecting individual organs > 24  Hormones > 249  Miscellaneous > 2499  Others
- Drug groups > Hormonal agent > DG01619  Estrogen receptor antagonist/modulator
- Target-based classification of drugs > G Protein-coupled receptors > Rhodopsin family > Follicle stimulating hormone > FSHR
- Target-based classification of drugs > G Protein-coupled receptors > Rhodopsin family > Lutropin-choriogonadotropic hormone > LHCGR

Comment:
- Therapeutic category: 2499
- ATC code: G03GB01
- Product: D01281<JP>

Cross-references:
- CAS: 2624-43-3
- PubChem: 7848344
- ChEBI: 31446
- LigandBox: D01281
- NIKKAJI: J3.393F
